Sulfisoxazole (JP19/USP)
KEGG drug D00450
Also called: Sulfafurazole (INN); Gantrisin (TN)

[Properties]
  Formula: C11H13N3O3S
  Exact mass: 267.0678
  Mol weight: 267.31

[Efficacy]
  Antibacterial, Folic acid biosynthesis inhibitor

[Targets]
  dihydropteroate synthase

[Pathways of the targets]
  Folate biosynthesis (ko00790)

[Class]
  Antibacterial
  DG01787  Sulfonamide antibacterial
  DG01784  Short-acting sulfonamide

[Classification]
  Anatomical Therapeutic Chemical (ATC) classification > J ANTIINFECTIVES FOR SYSTEMIC USE > J01 ANTIBACTERIALS FOR SYSTEMIC USE > J01E SULFONAMIDES AND TRIMETHOPRIM > J01EB Short-acting sulfonamides > J01EB05 Sulfafurazole
  Anatomical Therapeutic Chemical (ATC) classification > S SENSORY ORGANS > S01 OPHTHALMOLOGICALS > S01A ANTIINFECTIVES > S01AB Sulfonamides > S01AB02 Sulfafurazole
  Risk category of Japanese OTC drugs > Second-class OTC drugs > Inorganic and organic chemicals > Sulfisoxazole
  Drug groups > Antibacterial > DG01787  Sulfonamide antibacterial > DG01784  Short-acting sulfonamide > DG00598  Sulfafurazole
  Antimicrobials > Antibacterials > Folic acid biosynthesis inhibitor > Short-acting sulfonamide
  Drugs listed in the Japanese Pharmacopoeia > Chemicals

[Comment]
  Same as: C07318
  ATC code: J01EB05 S01AB02
  Chemical structure group: DG00598

[Cross-references]
  CAS: 127-69-5
  PubChem: 7847516
  ChEBI: 102484
  LigandBox: D00450
  J-GLOBAL: J4.409A
